Organism: Staphylococcus aureus (strain NCTC 8325 / PS 47)

Sub-pathway: CTP from cytidine
Step 1 of 3: Uridine kinase, gene udk (SAOUHSC_01715), UniProt Q2FXW6, EC 2.7.1.48
  uridine + ATP = UMP + ADP + H(+) [RHEA:16825]
  cytidine + ATP = CMP + ADP + H(+) [RHEA:24674]
  Location: Cytoplasm
  Evidence for the pathway: by sequence model

Pathway: CTP biosynthesis via salvage pathway (pyrimidine metabolism) in Staphylococcus aureus (strain NCTC 8325 / PS 47).
